Pathway figure: RLR signaling pathway is shown
Paper: Pattern Recognition and Signaling Mechanisms of RIG-I and MDA5. Stephanie Reikine, et al. Front Immunol. 2014;5:342. PMC4107945, F1
Text mining of the figure suggests these Homo sapiens genes: TRIM25, USP21, MAVS, IRF3, TBK1

Caption: The RLR signaling pathway is shown. RIG-I and MDA5 recognize a complementary set of cytosolic viral dsRNA ligands. Their activation is tightly regulated by phosphorylation, ubiquitination, and host proteins such as LGP2. RIG-I and MDA5 signal to MAVS, which initiates the production of interferon signaling. Circled “P” indicates phosphorylation and slashed circled “P” indicates dephosphorylation.
